Pathway: L-arginine biosynthesis
Organism: Pelobacter propionicus (strain DSM 2379 / NBRC 103807 / OttBd1)

Class: Amino-acid biosynthesis

Sub-pathway: L-arginine from L-ornithine and carbamoyl phosphate
Step 1 of 3: Ornithine carbamoyltransferase, gene argF (Ppro_3172), UniProt A1ATU5, EC 2.1.3.3
  carbamoyl phosphate + L-ornithine = L-citrulline + phosphate + H(+) [RHEA:19513]
  Location: Cytoplasm
  Evidence for the pathway: by sequence model
Step 2 of 3: Argininosuccinate synthase, gene argG (Ppro_3171), UniProt A1ATU4, EC 6.3.4.5
  L-citrulline + L-aspartate + ATP = 2-(N(omega)-L-arginino)succinate + AMP + diphosphate + H(+) [RHEA:10932]
  Location: Cytoplasm
  Evidence for the pathway: by sequence model
Step 3 of 3: Argininosuccinate lyase, gene argH (Ppro_3168), UniProt A1ATU1, EC 4.3.2.1
  2-(N(omega)-L-arginino)succinate = fumarate + L-arginine [RHEA:24020]
  Location: Cytoplasm
  Evidence for the pathway: by sequence model

Sub-pathway: N(2)-acetyl-L-ornithine from L-glutamate
Step 2 of 4: Acetylglutamate kinase, gene argB (Ppro_3174), UniProt A1ATU7, EC 2.7.2.8
  N-acetyl-L-glutamate + ATP = N-acetyl-L-glutamyl 5-phosphate + ADP [RHEA:14629]
  Location: Cytoplasm
  Evidence for the pathway: by sequence model
Step 3 of 4: N-acetyl-gamma-glutamyl-phosphate reductase, gene argC (Ppro_3080), UniProt A1ATK5, EC 1.2.1.38
  N-acetyl-L-glutamate 5-semialdehyde + phosphate + NADP(+) = N-acetyl-L-glutamyl 5-phosphate + NADPH + H(+) [RHEA:21588]
  Location: Cytoplasm
  Function: Catalyzes the NADPH-dependent reduction of N-acetyl-5-glutamyl phosphate to yield N-acetyl-L-glutamate 5-semialdehyde.
  Evidence for the pathway: by sequence model
